MNXR206207: reaction in the MetaNetX namespace

Reaction: S-adenosyl-L-homocysteine + precorrin-3A + H(+) = S-adenosyl-L-methionine + Dihydrosirohydrochlorin
Mass and charge balanced.
Compounds:
- S-adenosyl-L-homocysteine (MNXM1102167; chebi:57856), C14H20N6O5S, charge 0, SMILES NC1=NC=NC2=C1N=CN2[C@@H]1O[C@H](CSCC[C@H]([NH3+])C(=O)[O-])[C@@H](O)[C@H]1O
- precorrin-3A (MNXM1367099; chebi:58561), C43H43N4O16, charge -7, SMILES C/C1=C2/[NH2+]/C(=C\C3=N/C(=C\C4=C(CC(=O)[O-])C(CCC(=O)[O-])=C(CC5=C(CCC(=O)[O-])C(CC(=O)[O-])=C1N5)N4)[C@@H](CCC(=O)[O-])[C@]3(C)CC(=O)[O-])[C@@H](CCC(=O)[O-])[C@]2(C)CC(=O)[O-]
- H(+) (MNXM1; mnx:PROTON), H, charge 1, SMILES [H+]
- S-adenosyl-L-methionine (MNXM1363767; chebi:59789), C15H23N6O5S, charge 1, SMILES C[S+](CC[C@H]([NH3+])C(=O)[O-])C[C@H]1O[C@@H](N2C=NC3=C2N=CN=C3N)[C@H](O)[C@@H]1O
- Dihydrosirohydrochlorin (MNXM1372005; biggM:dscl), C42H41N4O16, charge -7, SMILES CC1(CC(=O)[O-])C2=CC3=C(CC(=O)[O-])C(CCC(=O)[O-])=C(CC4=C(CCC(=O)[O-])C(CC(=O)[O-])=C(C=C5[NH+]=C(C=C(N2)C1CCC(=O)[O-])C(C)(CC(=O)[O-])C5CCC(=O)[O-])N4)N3

The same reaction in each source database:
- VMH PC20M: S-Adenosyl-L-methionine + dihydrosirohydrochlorin => h + S-Adenosyl-L-homocysteine + Precorrin 3 A
